MNXR111283: R07690

Reaction: 1,2-Dihydrophthalic acid (MNXM6575) = 3-[6-(Carboxymethylene)cyclohexa-2,4-dien-1-ylidene]-2-oxopropanate (MNXM6784)
Not balanced or not checked.
Compounds:
- 1,2-Dihydrophthalic acid (MNXM6575; chebi:80385), C8H8O4, charge 0, SMILES O=C(O)C1C=CC=CC1C(=O)O
- 3-[6-(Carboxymethylene)cyclohexa-2,4-dien-1-ylidene]-2-oxopropanate (MNXM6784; chebi:80384), C11H8O5, charge 0, SMILES O=C(O)/C=C1/C=CC=C/C1=C\C(=O)C(=O)O

The same reaction in each source database:
- KEGG R07690: 3-[6-(Carboxymethylene)cyclohexa-2,4-dien-1-ylidene]-2-oxopropanate <=> 1,2-Dihydrophthalic acid
- ModelSEED rxn07504 (R07690): 3-[6-(Carboxymethylene)cyclohexa-2,4-dien-1-ylidene]-2-oxopropanate = 1,2-Dihydrophthalic acid
